Data on one enzyme class from the literature (BRENDA) (part 3 of 4)
Reaction: 2 ATP + NH3 + hydrogencarbonate = 2 ADP + phosphate + Carbamoyl phosphate

Localisation:
- mitochondrial inner membrane (contained completely within the inner mitochondrial membrane); Rattus norvegicus [Clarke 1976]
- mitochondrial matrix; Rattus norvegicus, Homo sapiens [Cohen 1980, Hart 2008]
- mitochondrial matrix (15-20% of the total mitochondrial protein); Rattus norvegicus [Clarke 1976]
- mitochondrial matrix (constitutes 22-26% of the total matrix protein); Rattus norvegicus [Raijman 1976]
- mitochondrial matrix (the N-terminal targeting signal normally directs the nuclear-encoded protein to the mitochondrial matrix and is cleaved as the protein enters the matrix); Homo sapiens [Ahuja 2008]
- mitochondrion; Rattus norvegicus, Lithobates catesbeianus, Mammalia, Clarias batrachus, Heteropneustes fossilis, Mus musculus, Xenopus laevis, Homo sapiens, Sus scrofa, Ranoidea caerulea [Cohen 1988, Lof 1983, Meijer 1981, Mori 1978, Lusty 1978a, Lusty 1978b, Clarke 1976, Tatibana 1972, Garcia-Espana 1991, Corvi 2001, Saha 1999, Hoogenkamp 2006, Crouser 2006, Lindley 2007, Canter 2007, Poyck 2008, Butler 2008, Ogura 2010, Pekkala 2009, Ono 2009, Nakagawa 2009, Kostiuk 2009, Takakusa 2012, Diez-Fernandez 2013, Ip 2012]
- mitochondrion; further papers [Nohara 2015]

Source tissue:
- hepatocellular carcinoma cell lines Huh7, Huh7.5 and LH86 lack expression of CPS1. CPS1 is silenced or down-regulated in liver tumor tissues compared with the matched noncancerous tissues; Homo sapiens [Liu 2011]
- mechanism underlying metabolic zonation, overview; Sus scrofa [Poyck 2008]
- no expression in gallbladder, thyroid, spleen, kidney, and skin, immunohistochemic analysis, overview, CPS1 expression is suppressed at the transcriptional level in human hepatocellular carcinoma cell lines; Homo sapiens [Butler 2008]
- blood; Homo sapiens [Canter 2007]
- colorectal cancer cell; Homo sapiens [Lee 2014]
- fibroblast; Rattus norvegicus [Hoogenkamp 2006]
- FTO-2B cell; Rattus norvegicus [Hoogenkamp 2006, Schoneveld 2007, Hoogenkamp 2007]
- Hep-G2 cell; Homo sapiens [Wang 2017]
- Hep-G2 cell (hepatocarcinoma cell line, suppression of CPS1 expression occurs at the transcriptional level); Homo sapiens [Butler 2008]
- hepatocyte; Phyllomedusa sauvagii, Gopherus berlandieri, Rattus norvegicus, Sus scrofa [Smith 1988, Hoogenkamp 2006, Hoogenkamp 2007, Poyck 2008]
- hepatocyte (cultured human primary hepatocytes, express CPS1 at abundant levels); Homo sapiens [Liu 2011]
- hepatoma cell; Rattus norvegicus [Hoogenkamp 2006, Schoneveld 2007, Hoogenkamp 2007]
- hepatoma cell (hepatoid tumors of gastric and yolk sac); Homo sapiens [Butler 2008]
- Huh-7 cell (hepatocarcinoma cell line, suppression of CPS1 expression occurs at the transcriptional level); Homo sapiens [Butler 2008]
- intestine; Homo sapiens [Diez-Fernandez 2013]
- LH-86 cell (hepatocarcinoma cell line, suppression of CPS1 expression occurs at the transcriptional level); Homo sapiens [Butler 2008]
- liver; Rattus norvegicus, Homo sapiens, Mammalia, Mus musculus, Bos taurus, Xenopus laevis, Ranoidea caerulea [Britton 1988, Lund 1987, Cohen 1988, Guadalajara 1983, Lof 1983, McIntyre 1981, Meijer 1981, Cohen 1980, Raijman 1976, Alonso 1987, Powers-Lee 1987, Cerdan 1984, Britton 1981, Rubio 1981, Pierson 1980, Lusty 1978a, Lusty 1978b, Clarke 1976, Tatibana 1972, Elliott 1973, Brandt 1991, Alonso 1992, Britton 1990, Garcia-Espana 1991, Crouser 2006]
- liver; further papers [Kim 2007, Lindley 2007, Hart 2008, Ahuja 2008, Butler 2008, Ogura 2010, Pekkala 2009, Ono 2009, Nakagawa 2009, Kostiuk 2009, Liu 2011, Takakusa 2012, Diez-Fernandez 2013, Ip 2012]
- liver (dynamic expression pattern of the enzyme in hepatocytes of different zones of the liver lobule, overview); Sus scrofa [Poyck 2008]
- LO-2 cell; Homo sapiens [Wang 2017]
- mycelium; Phycomyces blakesleeanus [Alonso 1988]
- plasma; Mus musculus [Crouser 2006]
- small intestine; Mammalia, Rattus norvegicus, Homo sapiens [Tatibana 1972, Hoogenkamp 2006, Ahuja 2008, Butler 2008]
- testis (expressed at higher level in adult testis than in fetal testis); Homo sapiens [Huo 2005]
- WT-8 cell; Rattus norvegicus [Hoogenkamp 2006, Schoneveld 2007]

Post-translational modification:
- deacetylation by SIRT5 activates CPSI; Mus musculus [Nakagawa 2009]
- the neutral sugar content is less than 0.5% of the total protein, or less than 4 residues/165000 molecular weight chain; Rattus norvegicus [Clarke 1976]
- acetylation (mitochondrial CPSI is acetylated, and activated by deacetylation through SIRT5, overview); Mus musculus [Ogura 2010]
- lipoprotein (the enzyme becomes spontaneously palmitoylated, in a reversible manner depending on the palmitoyl-CoA concentrations, on an active site cysteine residue regulating the enzyme activity through inhibition, and for membrane attachment); Rattus norvegicus [Kostiuk 2009]

Variants:
- connstruction of a domain A deleted mutant hCPS_DELTAA and functional characterization, the mutant shows slightly inccreased catalytic efficiency in absence of N-acetylglutamate and a 4fold increased Km for N-acetylglutamate compared to the wild-type enzyme; Homo sapiens [Ahuja 2008]
- construction of deletion mutant lacking the last 13 residues of the carboxyl end, 70% decrease of the enzyme activity in comparison of the full-length protein; Pyrococcus abyssi [Purcarea 2001]
- metabolic profiles of CPSI heterozygous mutants, mutations are splice site mutation c.4101 + 2T - C and c.3558 + 1G - C, overview; Homo sapiens [Klaus 2009]
- overexpression of SIRT5 in mice leads to increased deacetylation and activation of CPS1 protein in liver of transgenic mice compared to wild-type mice. Urea production is upregulated in hepatocytes of SIRT5 transgenic mice; Mus musculus [Ogura 2010]
- A1378T (the carbamoyl-phosphate synthetase deficiency-causing mutation greatly decreases enzyme activity); Homo sapiens [Diez-Fernandez 2013]
- A438P (inactive); Homo sapiens [Diez-Fernandez 2013]
- Al38P (the carbamoyl-phosphate synthetase deficiency-causing mutation greatly decreases enzyme activity); Homo sapiens [Diez-Fernandez 2013]
- C1327A (the mutant shows reduced activity compared to the wild-type enzyme, the mutation significantly alters activity at the domain C ATP site, binding of N-acetylglutamate is affected, overview); Homo sapiens [Hart 2008]
- C1337A (the mutant shows reduced activity compared to the wild-type enzyme, the mutation significantly alters activity at the domain C ATP site, binding of N-acetylglutamate is affected, overview); Homo sapiens [Hart 2008]
- D265A (no carbamoyl phosphate synthesis); Saccharomyces cerevisiae [Eroglu 2002]
- D265E (about 10% of the specific acitivity of the wild-type enzyme); Saccharomyces cerevisiae [Eroglu 2002]
- D265N (about 10% of the specific acitivity of the wild-type enzyme); Saccharomyces cerevisiae [Eroglu 2002]
- D810A (no carbamoyl phosphate synthesis); Saccharomyces cerevisiae [Eroglu 2002]
- D810E (no carbamoyl phosphate synthesis); Saccharomyces cerevisiae [Eroglu 2002]
- D810N (no carbamoyl phosphate synthesis); Saccharomyces cerevisiae [Eroglu 2002]
- E261Q (no synthesis of carbonyl phosphate in presence of L-glutamine); Lithobates catesbeianus [Saeed-Kothe 2003]
- G1376S (the mutation has no detectable effect on activity); Homo sapiens [Diez-Fernandez 2013]
- H262N (no carbamoyl phosphate synthesis); Saccharomyces cerevisiae [Eroglu 2002]
- H807N (about 30% of the specific acitivity of the wild-type enzyme); Saccharomyces cerevisiae [Eroglu 2002]
- I316G (about 10% of the specific acitivity of the wild-type enzyme); Saccharomyces cerevisiae [Eroglu 2002]
- I316H (no carbamoyl phosphate synthesis); Saccharomyces cerevisiae [Eroglu 2002]
- I316S (about 30% of the specific acitivity of the wild-type enzyme); Saccharomyces cerevisiae [Eroglu 2002]
- K258L (synthesis of carbonyl phosphate in presence of L-glutamine); Lithobates catesbeianus [Saeed-Kothe 2003]
- L1381S (the mutation is clearly disease-causing (carbamoyl-phosphate synthetase deficiency), since it induces strong enzyme instability); Homo sapiens [Diez-Fernandez 2013]
- L229G (about 30% of the specific acitivity of the wild-type enzyme); Saccharomyces cerevisiae [Eroglu 2002]
- L390R (the mutation is clearly disease-causing (carbamoyl-phosphate synthetase deficiency), since it induces strong enzyme instability); Homo sapiens [Diez-Fernandez 2013]
- N1437D (site-directed mutagenesis, the mutant enzymes shows reduced activation by N-acetyl-L-glutamate compared to the wild-type enzyme); Rattus norvegicus [Pekkala 2009]
- N1440D (site-directed mutagenesis, the mutant enzymes shows reduced activation by N-acetyl-L-glutamate compared to the wild-type enzyme); Rattus norvegicus [Pekkala 2009]
- N355D (the carbamoyl-phosphate synthetase deficiency-causing mutation greatly decreases enzyme activity); Homo sapiens [Diez-Fernandez 2013]
- R1262X (a premature stop codon mutation naturally occuring in carbamoyl phosphate synthetase 1 deficiency, CPS1D); Homo sapiens [Ono 2009]
- R803G (naturally occuring missense mutation involved in carbamoyl phosphate synthetase 1 deficiency, CPS1D); Homo sapiens [Ono 2009]
- S228A (about 30% of the specific acitivity of the wild-type enzyme); Saccharomyces cerevisiae [Eroglu 2002]
- T1391V (site-directed mutagenesis, the mutant enzymes shows reduced activation by N-acetyl-L-glutamate compared to the wild-type enzyme); Rattus norvegicus [Pekkala 2009]
- T1394A (site-directed mutagenesis, the mutant enzymes shows reduced activation by N-acetyl-L-glutamate compared to the wild-type enzyme); Rattus norvegicus [Pekkala 2009]
- T1405N (significant change in CPSI enzymatic function); Homo sapiens [Canter 2007]
- T1406D (naturally occurring single nucleotide polymorphism, phenotype, overview); Homo sapiens [Ahuja 2008]
- T1443A (the carbamoyl-phosphate synthetase deficiency-causing mutation greatly decreases enzyme activity); Homo sapiens [Diez-Fernandez 2013]
- T344A (the mutation has no detectable effect on activity); Homo sapiens [Diez-Fernandez 2013]
- T544M (the carbamoyl-phosphate synthetase deficiency-causing mutation greatly decreases enzyme activity); Homo sapiens [Diez-Fernandez 2013]
- W1410K (site-directed mutagenesis, the mutant binds N-acetyl-L-beta-phenylglutamate at the N-acetyl-L-glutamate binding site); Homo sapiens [Pekkala 2009]
- W1410K (site-directed mutagenesis, the mutant enzymes shows reduced activation by N-acetyl-L-glutamate compared to the wild-type enzyme); Rattus norvegicus [Pekkala 2009]
- Y389C (the carbamoyl-phosphate synthetase deficiency-causing mutation greatly decreases enzyme activity); Homo sapiens [Diez-Fernandez 2013]

Subunits:
- x * 160000, SDS-PAGE; Lithobates catesbeianus [Mori 1978]
- x * 163700, calculated from amino acid sequence; Ranoidea caerulea [Ip 2012]
- dimer (1 * 130000 + 1 * 55000, SDS-PAGE); Phycomyces blakesleeanus [Alonso 1988]
- dimer (2 * 120000, SDS-PAGE); Rattus norvegicus [Raijman 1976]
- dimer (2 * 165000, SDS-PAGE of carboxymethylated enzyme); Bos taurus [Elliott 1973]
- dimer (2 * 32000, SDS-PAGE); Pyrococcus furiosus [Durbecq 1997]
- homodimer (2 * 41403, calculated from amino acid sequence); Methanobrevibacter smithii [Popa 2012]
- homodimer (2 * 44000, SDS-PAGE); Methanobrevibacter smithii [Popa 2012]
- monomer (1 * 155000-167000, SDS-PAGE, gel filtration in guanidinium-Cl or in dodecyl sulfate); Rattus norvegicus [Clarke 1976]
- monomer (1 * 158000, sedimentation equilibrium in 6 M guanidine hydrochloride containing DTT, predominantly exists in the monomeric form); Rattus norvegicus [Lusty 1978b]
- monomer (1 * 160000, SDS-PAGE in presence of a reducing agent); Homo sapiens [Rubio 1981]
- monomer (1 * 160000, sedimentation velocity measurement in presence of acetylglutamate alone, enzyme exists in a rapid, reversible monomer-dimer equilibrium. In presence of all substrates the enzyme exists as a monomer. The activator N-acetyl-L-glutamate displaces the equilibrium towards monomer formation); Rattus norvegicus [Lusty 1981]
- monomer (1 * 165000, SDS-PAGE); Homo sapiens [Pierson 1980]
- monomer (1 * 46600, SDS-PAGE); Pyrococcus abyssi [Purcarea 1996]

Molecular weight:
- 120000 Da (2 * 120000, SDS-PAGE); Rattus norvegicus [Raijman 1976]
- 130000 Da (1 * 130000 + 1 * 55000, SDS-PAGE); Phycomyces blakesleeanus [Alonso 1988]
- 140000 Da (gel filtration); Rattus norvegicus [Kim 2007]
- 158000 Da (1 * 158000, sedimentation equilibrium in 6 M guanidine hydrochloride containing DTT, predominantly exists in the monomeric form); Rattus norvegicus [Lusty 1978b]
- 160000 Da (1 * 160000, SDS-PAGE in presence of a reducing agent); Homo sapiens [Rubio 1981]
- 160000 Da (1 * 160000, sedimentation velocity measurement in presence of acetylglutamate alone, enzyme exists in a rapid, reversible monomer-dimer equilibrium. In presence of all substrates the enzyme exists as a monomer. The activator N-acetyl-L-glutamate displaces the equilibrium towards monomer formation); Rattus norvegicus [Lusty 1981]
- 160000 Da (x * 160000, SDS-PAGE); Lithobates catesbeianus [Mori 1978]
- 160000-251000 Da (sedimentation velocity measurement, gel filtration, MW depends on protein concentration and composition of solvent); Rattus norvegicus [Raijman 1976]
- 163700 Da (x * 163700, calculated from amino acid sequence); Ranoidea caerulea [Ip 2012]
- 165000 Da; Rattus norvegicus [Corvi 2001]
- 165000 Da (1 * 165000, SDS-PAGE); Homo sapiens [Pierson 1980]
- 165000 Da (2 * 165000, SDS-PAGE of carboxymethylated enzyme); Bos taurus [Elliott 1973]
- 165000-178000 Da (gel filtration, density gradient centrifugation); Homo sapiens [Rubio 1981]
- 166000 Da (mass spectrometry); Homo sapiens [Butler 2008]
- 188000 Da (gel filtration); Phycomyces blakesleeanus [Alonso 1988]
- 190000 Da (gel filtration); Homo sapiens [Pierson 1980]
- 192000 Da (recombinant enzyme, gel filtration); Homo sapiens [Diez-Fernandez 2013]
- 202000 Da (native enzyme, gel filtration); Homo sapiens [Diez-Fernandez 2013]
- 222000 Da (glycerol or sucrose density gradient centrifugation); Rattus norvegicus [Raijman 1976]
- 250000 Da (gel filtration); Bos taurus [Elliott 1973]
- 32000 Da (2 * 32000, SDS-PAGE); Pyrococcus furiosus [Durbecq 1997]
- 34360 Da; Pyrococcus abyssi [Purcarea 2001]
- 41403 Da (2 * 41403, calculated from amino acid sequence); Methanobrevibacter smithii [Popa 2012]
- 44000 Da (2 * 44000, SDS-PAGE); Methanobrevibacter smithii [Popa 2012]
- 46600 Da (1 * 46600, SDS-PAGE); Pyrococcus abyssi [Purcarea 1996]
- 50700 Da (gel filtration); Pyrococcus abyssi [Purcarea 1996]
- 55000 Da (1 * 130000 + 1 * 55000, SDS-PAGE); Phycomyces blakesleeanus [Alonso 1988]
- 78000-80000 Da (native PAGE, gel filtration); Pyrococcus furiosus [Durbecq 1997]
- 91000 Da (gel filtration); Methanobrevibacter smithii [Popa 2012]

pH optimum:
- 6.8-7.6; Rattus norvegicus [Lusty 1978b]
- 7.4 (70°C); Pyrococcus abyssi [Purcarea 1996]
- 7.4 (assay at); Escherichia coli, Rattus norvegicus, Homo sapiens [Pekkala 2009]
- 7.4-7.8; Phycomyces blakesleeanus [Alonso 1988]
- 7.6 (assay at); Homo sapiens [Hart 2008, Ahuja 2008]
- 7.6 (at 60°C); Pyrococcus furiosus [Durbecq 1997]
- 7.6-8.6 (at 37°C); Pyrococcus abyssi [Purcarea 1996]
- 7.8; Homo sapiens [Pierson 1980]
- 7.8-8 (at 37°C); Pyrococcus furiosus [Durbecq 1997]

pH range:
- 5.7-8.5 (pH 5.7: about 60% of maximal activit, pH 8.5: about 80% of maximal activity, 70°C); Pyrococcus abyssi [Purcarea 1996]
- 6.3-8 (50% of maximal activity at pH 6.3 and 8.0); Rattus norvegicus [Lusty 1978b]
- 7-10 (pH 7.0: about 60% of maximal activity, pH 10.0: about 60% of maximal activity, 37°C); Pyrococcus abyssi [Purcarea 1996]
- 7-8.5 (50% of maximal activity at pH 7.0 and 8.5); Homo sapiens [Pierson 1980]

Temperature optimum:
- grows optimally at temperatures around 100°C; Pyrococcus abyssi [Purcarea 2001]
- 25-30 °C (assay at); Homo sapiens [Hart 2008]
- 37 °C (assay at); Homo sapiens, Escherichia coli, Rattus norvegicus [Ahuja 2008, Pekkala 2009]
- 90 °C; Pyrococcus abyssi [Purcarea 2001]

pI:
- 4.6 (calculated from amino acid sequence); Methanobrevibacter smithii [Popa 2012]
- 4.7 (isoelectric focusing); Pyrococcus abyssi [Purcarea 1996]
- 6.3 (sequence calculation); Homo sapiens [Butler 2008]

Thermal stability:
- the enzyme is extreme thermostable; Pyrococcus furiosus [Ramon-Maiques 2000]
- 100 °C (1 h, 50% loss of activity); Pyrococcus furiosus [Durbecq 1997]
- 23 °C (24 h, 20% v/v glycerol, 2 mM DTT, 13% loss of activity); Rattus norvegicus [Raijman 1976]
- 23 °C (24 h, 20% v/v glycerol, 2 mM DTT, stable); Rattus norvegicus [Raijman 1976]
- 37 °C (4 h, 30% loss of activity); Homo sapiens [Rubio 1981]
- 38.5 °C (transition temperature); Phycomyces blakesleeanus [Alonso 1988]
- 46 °C (5 min, 25% loss of activity); Homo sapiens [Rubio 1981]
- 55 °C (5 min, 80% loss of activity); Homo sapiens [Rubio 1981]
- 60 °C (extreme thermostable); Pyrococcus furiosus [Uriarte 1999]
- 95 °C (3 h, 50% loss of activity); Pyrococcus furiosus, Pyrococcus abyssi [Durbecq 1997, Purcarea 1996]

Enzyme: EC 6.3.4.16: carbamoyl-phosphate synthase (ammonia).

References:
[Britton 1988] Britton, H.G.; Rubio, V. Carbamoyl-phosphate synthetase I. Kinetic of binding and dissociation of acetylglutamate and of activation and deactivation (1988), Eur. J. Biochem., 171, 615-622.
[Lund 1987] Lund, P.; Wiggins, D. Inhibition of carbamoyl-phosphate synthase (ammonia) by Tris and Hepes. Effect on Ka for N-acetylglutamate (1987), Biochem. J., 243, 273-276.
[Cohen 1988] Cohen, N.S.; Kyan, F.S.; Kyan, S.S.; Cheung, C.W.; Raijman, L. The apparent Km of ammonia for carbamoyl phosphate synthetase (ammonia) in situ (1988), Biochem. J., 229, 205-211.
[Guadalajara 1983] Guadalajara, A.M.; Rubio, V.; Grisolia, S. Inactivation of carbamoyl phosphate synthetase (ammonia) by elastase as a probe to investigate binding of the substrates (1983), Biochem. Biophys. Res. Commun., 117, 238-244.
[Lof 1983] Lof, C.; Cohen, M.; Vermeulen, L.P.; van Roermund, C.W.T.; Wanders, R.J.A.; Meijer, A.J. Properties of carbamoyl-phosphate synthetase (ammonia) in rat-liver mitochondria made permeable with toluene (1983), Eur. J. Biochem., 135, 251-258.
[McIntyre 1981] McIntyre, P.; Hoogenraad, N. Isolation of an immunologically pure preparation of carabamylphosphate synthetase (ammonia) using chromatofocusing (1981), FEBS Lett., 135, 65-69.
[Meijer 1981] Meijer, A.J.; Woerkom, G.M.; Steinman, R.; Williamson, J.R. Inhibition by Ca2+ of carbamoylphosphate synthetase (ammonia) (1981), J. Biol. Chem., 256, 3443-3446.
[Cohen 1980] Cohen, N.S.; Raijman, L. The apparent Km of ATPMg for carbamoyl phosphate synthetase (ammonia) in situ (1980), J. Biol. Chem., 255, 3352-3357.
[Raijman 1976] Raijman, L.; Jones, M.E. Purification, composition, and some properties of rat liver carbamyl phosphate synthetase (ammonia) (1976), Arch. Biochem. Biophys., 175, 270-278.
[Smith 1988] Smith, D.D.; Campbell, J.W. Distribution of glutamine synthetase and carbamoyl-phosphate synthetase I in vertebrate liver (1988), Proc. Natl. Acad. Sci. USA, 85, 160-164.
[Alonso 1987] Alonso, E.; Rubio, V. Inactivation of mitochondrial carbamoyl phosphate synthetase induced by ascorbate, oxygen, and Fe3+ in the presence of acetylglutamate: protection by ATP and HCO3- and lack of inactivation of ornithine transcarbamylase (1987), Arch. Biochem. Biophys., 258, 342-350.
[Powers-Lee 1987] Powers-Lee, S.G.; Mastico, R.A.; Bendayan, M. The interaction of rat liver carbamoyl phosphate synthetase and ornithine transcarbamoylase with inner mitochondrial membranes (1987), J. Biol. Chem., 262, 15683-15688.
[Cerdan 1984] Cerdan, S.; Lusty, C.J.; Davis, K.N.; Jacobson, J.A.; Williamson, J.R. Role of calcium as an inhibitor of rat liver carbamylphosphate synthetase I (1984), J. Biol. Chem., 259, 323-331.
[Lusty 1981] Lusty, C.J. Catalytically active monomer and dimer forms of rat liver carbamoyl-phosphate synthetase (1981), Biochemistry, 20, 3665-3675.
[Britton 1981] Britton, H.G.; Rubio, V.; Grisolia, S. Synthesis of carbamoyl phosphate by carbamoyl phosphate synthetase I in the absence of acetylglutamate. Activation of the enzyme by cryoprotectants (1981), Biochem. Biophys. Res. Commun., 99, 1131-1137.
[Rubio 1981] Rubio, V.; Ramponi, G.; Grisolia, S. Carbamoyl phosphate synthetase I of human liver. Purification, some properties and immunological cross-reactivity with the rat liver enzyme (1981), Biochim. Biophys. Acta, 659, 150-160.
[Pierson 1980] Pierson, D.L.; Brien, J.M. Human carbamylphosphate synthetase I. Stabilization, purification, and partial characterization of the enzyme from human liver (1980), J. Biol. Chem., 255, 7891-7895.
[Mori 1978] Mori, M.; Cohen, P.P. Preparation of crystalline carbamyl phosphate synthetase-I from frog liver (1978), J. Biol. Chem., 253, 8337-8339.
[Lusty 1978a] Lusty, C.J. Carbamyl phosphate synthetase. Bicarbonate-dependent hydrolysis of ATP and potassium activation (1978), J. Biol. Chem., 253, 4270-4278.
[Lusty 1978b] Lusty, C.J. Carbamoylphosphate synthetase I of rat-liver mitochondria. Purification, properties, and polypeptide molecular weight (1978), Eur. J. Biochem., 85, 373-383.
[Clarke 1976] Clarke, S. A major polypeptide component of rat liver mitochondria: carbamyl phosphate synthetase (1976), J. Biol. Chem., 251, 950-961.
[Tatibana 1972] Tatibana, M.; Shigesada, K. Two carbamyl phosphate synthetases of mammals: specific roles in control of pyrimidine and urea biosynthesis (1972), Adv. Enzyme Regul., 10, 249-271.
[Elliott 1973] Elliott, K.R.F.; Tipton, K.F. Purification and characterisation of carbamoyl phosphate synthetase from beef liver (1973), FEBS Lett., 37, 79-81.
[Brandt 1991] Brandt, M.; Powers-Lee, S.G. The interaction of cardiolipin with rat liver carbamoyl phosphate synthetase I (1991), Arch. Biochem. Biophys., 290, 14-20.
[Alonso 1992] Alonso, E.; Cervera, J.; Garcia-Espana, A.; Bendala, E.; Rubio, V. Oxidative inactivation of carbamoyl phosphate synthetase (ammonia). Mechanism and sites of oxidation, degradation of the oxidized enzyme, and inactivation by glycerol, EDTA, and thiol protecting agents (1992), J. Biol. Chem., 267, 4524-4532.
[Durbecq 1997] Durbecq, V.; Legrain, C.; Roovers, M.; Pierard, A.; Glansdorff, N. The carbamate kinase-like carbamoyl phosphate synthetase of the hyperthermophilic archaeon Pyrococcus furiosus, a missing link in the evolution of carbamoyl phosphate biosynthesis (1997), Proc. Natl. Acad. Sci. USA, 94, 12803-12808.
[Alonso 1988] Alonso, M.J.; De Arriaga, D.; Soler, J. Carbamoyl-phosphate synthase in Phycomyces blakesleeanus (1988), Biochim. Biophys. Acta, 955, 175-186.
[Britton 1990] Britton, H.G.; Garcia-Espana, A.; Goya, P.; Rozas, I.; Rubio, V. A structure-reactivity study of the binding of acetylglutamate to carbamoyl phosphate synthetase I (1990), Eur. J. Biochem., 188, 47-53.
[Garcia-Espana 1991] Garcia-Espana, A.; Alonso, E.; Rubio, V. Influence of anions on the activation of carbamoyl phosphate synthetase (ammonia) by acetylglutamate: implications for the activation of the enzyme in the mitochondria (1991), Arch. Biochem. Biophys., 288, 414-420.
[Ramon-Maiques 2000] Ramon-Maiques, S.; Marina, A.; Uriarte, M.; Fita, I.; Rubio, V. The 1.5 A resolution crystal structure of the carbamate kinase-like carbamoyl phosphate synthetase from the hyperthermophilic Archaeon pyrococcus furiosus, bound to ADP, confirms that this thermostable enzyme is a carbamate kinase, and provides insight into substrate binding and stability in carbamate kinases (2000), J. Mol. Biol., 299, 463-476.
[Uriarte 1999] Uriarte, M.; Marina, A.; Ramon-Maiques, S.; Fita, I.; Rubio, V. The carbamoyl-phosphate synthetase of Pyrococcus furiosus is enzymologically and structurally a carbamate kinase (1999), J. Biol. Chem., 274, 16295-16303.
[Purcarea 2001] Purcarea, C.; Herve, G.; Cunin, R.; Evans, D.R. Cloning, expression, and structure analysis of carbamate kinase-like carbamoyl phosphate synthetase from Pyrococcus abyssi (2001), Extremophiles, 5, 229-239.
[Corvi 2001] Corvi, M.M.; Soltys, C.L.; Berthiaume, L.G. Regulation of mitochondrial carbamoyl-phosphate synthetase 1 activity by active site fatty acylation (2001), J. Biol. Chem., 276, 45704-45712.
[Eroglu 2002] Eroglu, B.; Powers-Lee, S.G. Unmasking a functional allosteric domain in an allosterically nonresponsive carbamoyl-phosphate synthetase (2002), J. Biol. Chem., 277, 45466-45472.
[Saeed-Kothe 2003] Saeed-Kothe, A.; Powers-Lee, S.G. Gain of glutaminase function in mutants of the ammonia-specific frog carbamoyl phosphate synthetase (2003), J. Biol. Chem., 278, 26722-26726.
[Saha 1999] Saha, N.; Das, L.; Dutta, S. Types of carbamyl phosphate synthetases and subcellular localization of urea cycle and related enzymes in air-breathing walking catfish, Clarias batrachus (1999), J. Exp. Zool., 283, 121-130.
[Huo 2005] Huo, R.; Zhu, H.; Lu, L.; Ying, L.; Xu, M.; Xu, Z.; Li, J.; Zhou, Z.; Sha, J. Molecular cloning, identification and characteristics of a novel isoform of carbamyl phosphate synthetase I in human testis (2005), J. Biochem. Mol. Biol., 38, 28-33.
[Hoogenkamp 2006] Hoogenkamp, M.; Stallen, J.M.; Lamers, W.H.; Gaemers, I.C. In vivo footprinting of the carbamoylphosphate synthetase I cAMP-response unit indicates important roles for FoxA and PKA in formation of the enhanceosome (2006), Biochimie, 88, 1357-1366.
[Schoneveld 2007] Schoneveld, O.J.; Hoogenkamp, M.; Stallen, J.M.; Gaemers, I.C.; Lamers, W.H. cyclicAMP and glucocorticoid responsiveness of the rat carbamoylphosphate synthetase gene requires the interplay of upstream regulatory units (2007), Biochimie, 89, 574-580.
[Crouser 2006] Crouser, E.D.; Julian, M.W.; Huff, J.E.; Struck, J.; Cook, C.H. Carbamoyl phosphate synthase-1: a marker of mitochondrial damage and depletion in the liver during sepsis (2006), Crit. Care Med., 34, 2439-2446.
[Hoogenkamp 2007] Hoogenkamp, M.; Gaemers, I.C.; Schoneveld, O.J.; Das, A.T.; Grange, T.; Lamers, W.H. Hepatocyte-specific interplay of transcription factors at the far-upstream enhancer of the carbamoylphosphate synthetase gene upon glucocorticoid induction (2007), FEBS J., 274, 37-45.
[Kim 2007] Kim, H.S.; Kim, J.M.; Roh, K.B.; Lee, H.H.; Kim, S.J.; Shin, Y.H.; Lee, B.L. Rat liver 10-formyltetrahydrofolate dehydrogenase, carbamoyl phosphate synthetase 1 and betaine homocysteine S-methytransferase were co-purified on Kunitz-type soybean trypsin inhibitor-coupled sepharose CL-4B (2007), J. Biochem. Mol. Biol., 40, 604-609.
[Lindley 2007] Lindley, T.E.; Laberge, T.; Hall, A.; Hewett-Emmett, D.; Walsh, P.J.; Anderson, P.M. Sequence, expression and evolutionary relationships of carbamoyl phosphate synthetase I in the toad Xenopus laevis (2007), J. Exp. Zool. A, 307A, 163-175.
[Canter 2007] Canter, J.A.; Summar, M.L.; Smith, H.B.; Rice, G.D.; Hall, L.D.; Ritchie, M.D.; Motsinger, A.A.; Christian, K.G.; Drinkwater, D.C.; Scholl, F.G.; Dyer, K.L.; Kavanaugh-McHugh, A.L.; Barr, F.E. Genetic variation in the mitochondrial enzyme carbamyl-phosphate synthetase I predisposes children to increased pulmonary artery pressure following surgical repair of congenital heart defects: a validated genetic association study (2007), Mitochondrion, 7, 204-210.
[Poyck 2008] Poyck, P.P.; Hoekstra, R.; Vermeulen, J.L.; van Wijk, A.C.; Chamuleau, R.A.; Hakvoort, T.B.; van Gulik, T.M.; Lamers, W.H. Expression of glutamine synthetase and carbamoylphosphate synthetase I in a bioartificial liver: markers for the development of zonation in vitro (2008), Cells Tissues Organs, 188, 259-269.
[Hart 2008] Hart, E.J.; Powers-Lee, S.G. Role of Cys1327 and Cys1337 in redox sensitivity and allosteric monitoring in human carbamoyl phosphate synthetase (2008), J. Biol. Chem., 284, 5977-5985.
[Ahuja 2008] Ahuja, V.; Powers-Lee, S.G. Human carbamoyl-phosphate synthetase: insight into N-acetylglutamate interaction and the functional effects of a common single nucleotide polymorphism (2008), J. Inherit. Metab. Dis., 31, 481-491.
[Butler 2008] Butler, S.L.; Dong, H.; Cardona, D.; Jia, M.; Zheng, R.; Zhu, H.; Crawford, J.M.; Liu, C. The antigen for Hep Par 1 antibody is the urea cycle enzyme carbamoyl phosphate synthetase 1 (2008), Lab. Invest., 88, 78-88.
[Ogura 2010] Ogura, M.; Nakamura, Y.; Tanaka, D.; Zhuang, X.; Fujita, Y.; Obara, A.; Hamasaki, A.; Hosokawa, M.; Inagaki, N. Overexpression of SIRT5 confirms its involvement in deacetylation and activation of carbamoyl phosphate synthetase 1 (2010), Biochem. Biophys. Res. Commun., 393, 73-78.
[Pekkala 2009] Pekkala, S.; Martinez, A.I.; Barcelona, B.; Gallego, J.; Bendala, E.; Yefimenko, I.; Rubio, V.; Cervera, J. Structural insight on the control of urea synthesis: identification of the binding site for N-acetyl-L-glutamate, the essential allosteric activator of mitochondrial carbamoyl phosphate synthetase (2009), Biochem. J., 424, 211-220.
[Ono 2009] Ono, H.; Suto, T.; Kinoshita, Y.; Sakano, T.; Furue, T.; Ohta, T. A case of carbamoyl phosphate synthetase 1 deficiency presenting symptoms at one month of age (2009), Brain Dev., 31, 779-781.
[Nakagawa 2009] Nakagawa, T.; Lomb, D.J.; Haigis, M.C.; Guarente, L. SIRT5 deacetylates carbamoyl phosphate synthetase 1 and regulates the urea cycle (2009), Cell, 137, 560-570.
[Klaus 2009] Klaus, V.; Vermeulen, T.; Minassian, B.; Israelian, N.; Engel, K.; Lund, A.M.; Roebrock, K.; Christensen, E.; Haeberle, J. Highly variable clinical phenotype of carbamylphosphate synthetase 1 deficiency in one family: an effect of allelic variation in gene expression? (2009), Clin. Genet., 76, 263-269.
[Kostiuk 2009] Kostiuk, M.A.; Keller, B.O.; Berthiaume, L.G. Non-radioactive detection of palmitoylated mitochondrial proteins using an azido-palmitate analogue (2009), Methods Enzymol., 457, 149-165.
[Liu 2011] Liu, H.; Dong, H.; Robertson, K.; Liu, C. DNA methylation suppresses expression of the urea cycle enzyme carbamoyl phosphate synthetase 1 (CPS1) in human hepatocellular carcinoma (2011), Am. J. Pathol., 178, 652-661.
[Purcarea 1996] Purcarea, C.; Simon, V.; Prieur, D.; Herve, G. Purification and characterization of carbamoyl-phosphate synthetase from the deep-sea hyperthermophilic archaebacterium Pyrococcus abyssi (1996), Eur. J. Biochem., 236, 189-199.
[Takakusa 2012] Takakusa, H.; Mohar, I.; Kavanagh, T.J.; Kelly, E.J.; Kaspera, R.; Nelson, S.D. Protein tyrosine nitration of mitochondrial carbamoyl phosphate synthetase 1 and its functional consequences (2012), Biochem. Biophys. Res. Commun., 420, 54-60.
[Diez-Fernandez 2013] Diez-Fernandez, C.; Martinez, A.I.; Pekkala, S.; Barcelona, B.; Perez-Arellano, I.; Guadalajara, A.M.; Summar, M.; Cervera, J.; Rubio, V. Molecular characterization of carbamoyl-phosphate synthetase (CPS1) deficiency using human recombinant CPS1 as a key tool (2013), Hum. Mutat., 34, 1149-1159.
[Ip 2012] Ip, Y.K.; Loong, A.M.; Chng, Y.R.; Hiong, K.C.; Chew, S.F. Hepatic carbamoyl phosphate synthetase (CPS) I and urea contents in the hylid tree frog, Litoria caerulea: transition from CPS III to CPS I (2012), J. Comp. Physiol. B, 182, 1081-1094.
[Popa 2012] Popa, E.; Perera, N.; Kibedi-Szabo, C.Z.; Guy-Evans, H.; Evans, D.R.; Purcarea, C. The smallest active carbamoyl phosphate synthetase was identified in the human gut archaeon Methanobrevibacter smithii (2012), J. Mol. Microbiol. Biotechnol., 22, 287-299.
[Wang 2017] Wang, Y.; Chang, L.; Zhai, J.; Wu, Q.; Wang, D.; Wang, Y. Generation of carbamoyl phosphate synthetase 1 reporter cell lines for the assessment of ammonia metabolism (2017), J. Cell. Mol. Med., 21, 3214-3223 .
[Nohara 2015] Nohara, K.; Shin, Y.; Park, N.; Jeong, K.; He, B.; Koike, N.; Yoo, S.; Chen, Z. Ammonia-lowering activities and carbamoyl phosphate synthetase 1 (Cps1) induction mechanism of a natural flavonoid (2015), Nutr. Metab., 12, 23 .
[Lee 2014] Lee, Y.Y.; Li, C.F.; Lin, C.Y.; Lee, S.W.; Sheu, M.J.; Lin, L.C.; Chen, T.J.; Wu, T.F.; Hsing, C.H. Overexpression of CPS1 is an independent negative prognosticator in rectal cancers receiving concurrent chemoradiotherapy (2014), Tumour Biol., 35, 11097-11105 .